MAFA-AS1 (Homo sapiens): relations recorded in Comparative Toxicogenomics Database
This database curates links between chemicals and genes. Its gene-to-gene pairs are inferred by rule, often only because both genes are linked to the same chemical, so the cited papers may not show a direct effect.

MAFA-AS1 controls expression of MAFA [PMID 33656867].
MAFA-AS1 is affected by Lactic Acid [PMID 30851411]; methylisothiazolinone [PMID 31629900]; ozone [PMID 33656867].